OSBPL5
Organism: Homo sapiens
Identifier: Q9H0X9
Protein name: Oxysterol-binding protein-related protein 5

Regulation collected from pathway and interaction resources:
Binding partners, no direction known: ABL1 [DOMINO, SPIKE; PMID 17474147]

Intercellular roles and location: intracellular, transmembrane, transmembrane predicted